MNXR160355: Delta-6 desaturase (20:5(5Z,8Z,11Z,14Z,17Z)/18:3(6Z,9Z,12Z))(PC sn-2)

Reaction: Phosphatidylcholine(20:5(5Z,8Z,11Z,14Z,17Z)/18:2(9Z,12Z)) (MNXM1093799) + 2 NADH (MNXM10) + 2 Ferricytochrome b5 (MNXM726596) + O2 (MNXM735438) = Phosphatidylcholine(20:5(5Z,8Z,11Z,14Z,17Z)/18:3(6Z,9Z,12Z)) (MNXM1093801) + 2 Ferrocytochrome b5 (MNXM726614) + 2 NAD(+) (MNXM8) + 2 H2O (WATER)
Not balanced or not checked.

The same reaction in each source database:
- BiGG PCD6DS_EPA_GLNA_sn2_c (Delta-6 desaturase (20:5(5Z,8Z,11Z,14Z,17Z)/18:3(6Z,9Z,12Z))(PC sn-2)): 2 H2O H2O + 2 Nicotinamide adenine dinucleotide + 2 Ferrocytochrome b5 + Phosphatidylcholine(20:5(5Z,8Z,11Z,14Z,17Z)/18:3(6Z,9Z,12Z)) = 2 Nicotinamide adenine dinucleotide - reduced + O2 O2 + 2 Ferricytochrome b5 + Phosphatidylcholine(20:5(5Z,8Z,11Z,14Z,17Z)/18:2(9Z,12Z))
